UMP biosynthesis via salvage pathway in Pectobacterium atrosepticum (strain SCRI 1043 / ATCC BAA-672) (Erwinia carotovora subsp. atroseptica)

Class: Pyrimidine metabolism

Sub-pathway: UMP from uracil
Step 1 of 1: Uracil phosphoribosyltransferase, gene upp (ECA1255), UniProt Q6D7S0, EC 2.4.2.9
  UMP + diphosphate = 5-phospho-alpha-D-ribose 1-diphosphate + uracil [RHEA:13017]
  Cofactors: Mg(2+)
  Regulation: Allosterically activated by GTP.
  Function: Catalyzes the conversion of uracil and 5-phospho-alpha-D-ribose 1-diphosphate (PRPP) to UMP and diphosphate.
  Evidence for the pathway: by sequence model

Sub-pathway: UMP from uridine
Step 1 of 1: Uridine kinase, gene udk (ECA1411), UniProt Q6D7B4, EC 2.7.1.48
  uridine + ATP = UMP + ADP + H(+) [RHEA:16825]
  cytidine + ATP = CMP + ADP + H(+) [RHEA:24674]
  Location: Cytoplasm
  Evidence for the pathway: by sequence model
